OptFlux repository model iRR1083: Nucleotides and nucleic acids
Organism: Salmonella enterica subsp. enterica serovar Typhimurium str. LT2
8 reactions and 2 genes.

- 2 3 Cyclic AMP + H2O <=> 3 AMP + H in the cytosol. 2 3 cyclic nucleotide 2 phosphodiesterase 2 3 cyclc AMP (EC 3.1.4.16), encoded by cpdB.
- 3 AMP + H2O <=> Adenosine + Phosphate in the cytosol. 3 nucleotidase 3 AMP (EC 3.1.3.6), encoded by cpdB or surE.
- 2 3 Cyclic UMP + H2O <=> 3 UMP + H in the cytosol. 2 3 cyclic nucleotide 2 phosphodiesterase 2 3 cyclic UMP (EC 3.1.4.16), encoded by cpdB.
- 3 UMP + H2O <=> Phosphate + Uridine in the cytosol. 3 nucleotidase 3 UMP (EC 3.1.3.6), encoded by cpdB.
- 2 3 Cyclic CMP + H2O <=> 3 CMP + H in the cytosol. 2 3 cyclic nucleotide 2 phosphodiesterase 2 3 cyclic CMP (EC 3.1.4.16), encoded by cpdB.
- 3 CMP + H2O <=> Cytidine + Phosphate in the cytosol. 3 nucleotidase 3 cMP (EC 3.1.3.6), encoded by cpdB or surE.
- 2 3 Cyclic GMP + H2O <=> Guanosine 3 phosphate + H in the cytosol. 2 3 cyclic nucleotide 2 phosphodiesterase 2 3 cyclic GMP (EC 3.1.4.16), encoded by cpdB.
- Guanosine 3 phosphate + H2O <=> Guanosine + Phosphate in the cytosol. 3 nucleotidase guanosine 3 phosphate (EC 3.1.3.6), encoded by cpdB.